Complex: PRKN-TOMM70 subcomplex, mitochondrial
Species: Homo sapiens
Database: CORUM
Description: Blockade of mitochondrial protein import triggers the recruitment of PARK2/PRKN, by PINK1, to the TOM machinery. PRKN interacts with the TOMM machinery in a PINK1-dependent manner and was required to promote the degradation of whole organelles by autophagy.
Synonyms: PARK2-TOMM70A complex
Functions: mitophagy
Disease: Loss-of-function mutations in PARK2/PARKIN and PINK1 cause early-onset autosomal recessive Parkinson disease (PD). PD-causing PARK2 mutations weakened or disrupted the molecular interaction between PARK2 and specific TOMM subunits: the surface receptor, TOMM70A, and the channel protein, TOMM40.
Cell line: HEK293T cells
Purification: fluorescent resonance energy transfer; pull down; western blot
Reference: PMID 24149440

Subunits (2):
- PRKN (parkin RBR E3 ubiquitin protein ligase): E3 ubiquitin-protein ligase parkin
- TOMM70 (translocase of outer mitochondrial membrane 70): Mitochondrial import receptor subunit TOM70
